# CHEKANOVA_CSL4-MUTATION_UP

Organism: Arabidopsis thaliana
Source: PlantGSEA

Arabidopsis genomic regions up-regulated expression upon csl4 mutation (TableS2 PubmedID:18160042)

Genes (166):
AT3G57770, AT5G46115, AT1G65870, AT4G03340, PGP10, AT1G03010, AT4G03370, AT2G35747, U6acat, UNE10, AT1G04480, AT1G09800, VIP3, AT4G19820, AT2G14247, AT1G47395, AT2G35744, ATSK12, U1.5, AT5G26990, AT2G31140, AT1G16830, SARK, AT5G44300, AOX1D,
AT1G70190, AT2G14910, AT4G17390, AT1G11480, NCED4, SERPIN1, AT5G49060, AT1G79510, AT1G79540, AT5G25770, AT4G04580, SNOR111, AT4G23420, AT5G19130, AT3G29180, AT1G78200, AT7SL-1, MEE38, AT4G33080, SRS, AT3G13275, AT2G01020, AT3G17280, UMAMIT45, TIR,
AT2G20400, SNG1, LLG3, U6-29, AT5G38890, BMY3, AT5G09720, AT5G58595, CRK41, AT2G18740, AT1G79970, AT2G16586, EXT-like, AT2G02910, AT5G53740, NF-YA2, MTHSC70-2, AT1G61490, AT5G51680, AT5G38980, U2.7, AT3G43990, AT5G03705, AT1G70350, AT4G31980,
PIL5, AT5G62420, AT1G14160, JAZ8, AT4G01890, PUM1, CTF7, AT1G47400, AT3G55640, AT3G18773, AT2G07687, RSZ21, AT3G41979, GRF13, AT2G36724, RR3, AT1G24580, AT3G56820, AT3G30460, AT1G32360, AT3G06895, AT2G01010, BCCP2, AT5G53905, XTH32,
GLC, AT4G35220, AT5G27760, AT1G15400, SCRL2, AT1G16820, AT4G00755, AT4G29410, BZIP53, CYCD3;3, AT1G24090, GSTF3, AT5G45230, AT5G14540, AT3G17800, AT5G10340, PCC1, AT5G17250, AT1G68440, MVP1, CYP71A13, ACT8, AT2G42690, U2.6, AT1G56233,
COL1, AT5G38895, AT2G31751, MAP1C, U2.2, PAI3, AT5G24210, AT5G44005, CYCB1;3, LAF3, PRIN2, GLDP2, AT4G08025, AT2G20410, MYB84, AT5G67550, UGT80B1, AT3G05670, AT5G57830, IRX3, AT3G14730, AT1G08440, U3D, AT3G13857, emb1692,
SNL2, SEP2, AT1G64820, AT1G33860, AT3G22235, AT1G76910, AT4G03360, AT4G02530, PUT1, AT1G29460, AT4G31350, BAP1, PTAC15, PAP17, AT3G06180, AT3G27865

Collection: Literature
